L-gulonate 5-dehydrogenase
Rhea reaction RHEA:43496

Enzyme classification: EC 1.1.1.380, L-gulonate 5-dehydrogenase
Equation: L-gulonate + NAD(+) = keto-D-fructuronate + NADH + H(+)
Left side:
- L-gulonate: CHEBI:13115; formula C6H11O7, charge -1; SMILES O=C([O-])[C@@H](O)[C@@H](O)[C@H](O)[C@@H](O)CO
- NAD(+) [NAD(1−)]: CHEBI:57540; formula C21H26N7O14P2, charge -1; SMILES NC(=O)c1ccc[n+]([C@@H]2O[C@H](COP(=O)([O-])OP(=O)([O-])OC[C@H]3O[C@@H](n4cnc5c(N)ncnc54)[C@H](O)[C@@H]3O)[C@@H](O)[C@H]2O)c1
Right side:
- keto-D-fructuronate: CHEBI:59881; formula C6H9O7, charge -1; SMILES O=C([O-])[C@@H](O)[C@@H](O)[C@H](O)C(=O)CO
- NADH [NADH(2−)]: CHEBI:57945; formula C21H27N7O14P2, charge -2; SMILES NC(=O)C1=CN([C@@H]2O[C@H](COP(=O)([O-])OP(=O)([O-])OC[C@H]3O[C@@H](n4cnc5c(N)ncnc54)[C@H](O)[C@@H]3O)[C@@H](O)[C@H]2O)C=CC1
- H(+) [hydron]: CHEBI:15378; formula H, charge 1; SMILES [H+]
Reaction SMILES (left to right): O=C([O-])[C@@H](O)[C@@H](O)[C@H](O)[C@@H](O)CO.NC(=O)C1=CC=C[N+]([C@@H]2O[C@H](COP(=O)([O-])OP(=O)([O-])OC[C@H]3O[C@@H](N4C=NC5=C4N=CN=C5N)[C@H](O)[C@@H]3O)[C@@H](O)[C@H]2O)=C1>>O=C([O-])[C@@H](O)[C@@H](O)[C@H](O)C(=O)CO.NC(=O)C1=CN([C@@H]2O[C@H](COP(=O)([O-])OP(=O)([O-])OC[C@H]3O[C@@H](N4C=NC5=C4N=CN=C5N)[C@H](O)[C@@H]3O)[C@@H](O)[C@H]2O)C=CC1.[H+]
Status: approved, chemically balanced.
Cross-references: MetaCyc RXN-15920; KEGG R10848

Literature: PMID:29377793, PMID:6993236, PMID:25145794
